uncharacterized protein
KEGG ortholog K07089

## Functional classification
KEGG Orthology (KO) > Not Included in Pathway or Brite > Poorly characterized > Function unknown

## Genes in model organisms
Escherichia coli K-12 MG1655: yraQ
Bacillus subtilis subsp. subtilis 168: ycgR
Mycobacterium tuberculosis H37Rv: Rv2963
Synechocystis sp. PCC 6803: sll0932, slr1547

## Cross-references
COG: COG0701
